A KEGG ortholog group

Reactions catalysed
* CDP-4-dehydro-3,6-dideoxy-D-glucose epimer + NADH + H+ <=> CDP-ascarylose + NAD+ (R08709)
* CDP-4-dehydro-3,6-dideoxy-D-glucose epimer + NADPH + H+ <=> CDP-ascarylose + NADP+ (R08710)

Pathways
* O-Antigen nucleotide sugar biosynthesis (map00541)
* Metabolic pathways (map01100)
* Biosynthesis of nucleotide sugars (map01250)

Modules
* CDP-Asc biosynthesis, Glc-1P => CDP-Asc (M01031)

This ortholog is CDP-3, 6-dideoxy-D-glycero-L-glycero-4-hexulose-4-reductase.
KEGG ortholog K15858
Symbol: ascF
EC: 1.1.1.-

References
* Thorson JS et al. Studies of the biosynthesis of 3,6-dideoxyhexoses: molecular cloning and characterization of the asc (ascarylose) region from Yersinia pseudotuberculosis serogroup VA. J Bacteriol 176:5483-93 (1994) PMID:8071227
